Tosyllysine Chloromethyl Ketone
Rattus norvegicus, Comparative Toxicogenomics Database, MeSH D014107

Tosyllysine Chloromethyl Ketone results in decreased expression of protein:
- Ifng, Il2, Tnf (PMID 11266287)

Tosyllysine Chloromethyl Ketone results in decreased expression of mRNA:
- Prf1, Tnf (PMID 11266287)

Interactions in context:
- Tosyllysine Chloromethyl Ketone inhibits the reaction [Omeprazole results in increased expression of CYP1A1 mRNA] (PMID 9395520)
